Regulator: NPM1
Type: protein
Organism: Homo sapiens
Identifier: P06748
Protein name: Nucleophosmin

Targets:
1. NPM1 up-regulates the activity of CDKN2A by binding. PMID 16199867
2. NPM1 up-regulates the activity of CENPA by binding. PMID 19410544
3. NPM1 up-regulates the quantity of FBXW7 by binding. PMID 18625840
4. NPM1 down-regulates the activity of HEXIM1 by binding. PMID 18371977
5. NPM1 represses the expression of FBP1 by transcriptional regulation. PMID 30616754
6. NPM1 represses the expression of HOXA9 by transcriptional regulation. PMID 30205049